Plata2010_P_falciparum_iTH366 (BioModels MODEL1007060000): Lipids InositolPhosphateMetabolism
Organism: Plasmodium falciparum
13 reactions and 8 genes.

1. inositol-polyphosphate_5-phosphatase (MI1345PP), EC 3.1.3.56
   H2O_H2O + 1D-myo-Inositol 1,3,4,5-tetrakisphosphate_C6H8O18P4 → 1D-myo-Inositol 1,3,4-trisphosphate_C6H9O15P3 + Phosphate_HO4P  (cytosol)
   Genes: (PF07_0024) or (PF13_0285)

2. inositol-1,4-bisphosphate_1-phosphatase (MI134PP), EC 3.1.3.57
   H2O_H2O + 1D-myo-Inositol 1,3,4-trisphosphate_C6H9O15P3 → 1D-myo-Inositol 3,4-bisphosphate_C6H10O12P2 + Phosphate_HO4P  (cytosol)

3. inositol-3-phosphate_synthase (MI1PS), EC 5.5.1.4
   D Glucose 6 phosphate → 1D myo Inositol 1 phosphate  (cytosol)
   Genes: PFE0585c

4. inositol-phosphate_phosphatase (MI1PP), EC 3.1.3.25
   H2O_H2O + 1D myo Inositol 1 phosphate → myo Inositol + Phosphate_HO4P  (cytosol)

5. CDP-diacylglycerol-inositol_3-phosphatidyltransferase (PINOS), EC 2.7.8.11
   0.01 CDPdiacylglycerol_C4440H7744N300O1500P200 + myo Inositol → CMP_C9H12N3O8P + H_H + 0.01 phosphatidyl 1D myo inositol  (cytosol)
   Genes: MAL13P1_82

6. phosphatidylinositol_3-kinase (PIN3K), EC 2.7.1.137
   ATP_C10H12N5O13P3 + 0.01 phosphatidyl 1D myo inositol → ADP_C10H12N5O10P2 + H_H + 0.01 phosphatidyl 1D myo 3 inositol  (cytosol)
   Genes: PFE0765w

7. 1-phosphatidylinositol_4-kinase (PIN4K), EC 2.7.1.67
   ATP_C10H12N5O13P3 + 0.01 phosphatidyl 1D myo inositol → ADP_C10H12N5O10P2 + H_H + 0.01 phosphatidyl 1D myo 4 inositol  (cytosol)
   Genes: PFE0485w

8. 1-phosphatidylinositol-4-phosphate_5-kinase (PI4P5K), EC 2.7.1.68
   ATP_C10H12N5O13P3 + 0.01 phosphatidyl 1D myo 4 inositol → ADP_C10H12N5O10P2 + H_H + 0.01 1 Phosphatidyl D myo inositol 4 5 bisphosphate  (cytosol)

9. phosphoinositide phospholipase C (PI45BPP), EC 3.1.4.11
   H2O_H2O + 0.01 1 Phosphatidyl D myo inositol 4 5 bisphosphate → 0.01 diacylglycerol + H_H + 1D myo Inositol 1 4 5 trisphosphate  (cytosol)
   Genes: PF10_0132

10. inositol-polyphosphate_multikinase (MI145P6K), EC 2.7.1.151
   ATP_C10H12N5O13P3 + 1D myo Inositol 1 4 5 trisphosphate → ADP_C10H12N5O10P2 + H_H + 1D-myo-Inositol 1,4,5,6-tetrakisphosphate_C6H8O18P4  (cytosol)
   Genes: PF13_0089

11. inositol-polyphosphate_multikinase (MI1456PK), EC 2.7.1.151
   ATP_C10H12N5O13P3 + 1D-myo-Inositol 1,4,5,6-tetrakisphosphate_C6H8O18P4 → ADP_C10H12N5O10P2 + H_H + 1D-myo-Inositol 1,3,4,5,6-pentakisphosphate_C6H7O21P5  (cytosol)
   Genes: PF13_0089

12. inositol-polyphosphate_5-phosphatase (MI145PP), EC 3.1.3.56
   H2O_H2O + 1D myo Inositol 1 4 5 trisphosphate → 1D-myo-Inositol 1,4-bisphosphate_C6H10O12P2 + Phosphate_HO4P  (cytosol)
   Genes: (PF07_0024) or (PF13_0285)

13. inositol-1,4-bisphosphate_1-phosphatase (MI14PP), EC 3.1.3.57
   H2O_H2O + 1D-myo-Inositol 1,4-bisphosphate_C6H10O12P2 → 1D-myo-Inositol 4-phosphate_C6H11O9P + Phosphate_HO4P  (cytosol)